# N-1-isopropyl-5-MeOT
Type: synthetic organic

Targets:
- 5-HT2A receptor [HTR2A] (agonist, full agonist; pKi 6.3; human; PMID 8114677)
- 5-HT2A receptor [Htr2a] (agonist, full agonist; pKi 7.4; rat; PMID 8114677)